Riluzole
Sus scrofa, Comparative Toxicogenomics Database, MeSH D019782

Riluzole analog results in decreased activity of protein:
- CS, MAOA, MAOB (PMID 33359020)

Riluzole results in decreased activity of protein:
- MAOA (PMID 33359020)

Effects on cell and tissue processes:
- Riluzole analog results in decreased mitochondrial electron transport, succinate to ubiquinone, in Brain, Mitochondria (PMID 33359020)
- [Riluzole analog results in decreased mitochondrial electron transport, succinate to ubiquinone] which results in decreased metabolism of Oxygen, in Brain, Mitochondria (PMID 33359020)
- Riluzole results in decreased mitochondrial electron transport, succinate to ubiquinone, in Brain, Mitochondria (PMID 33359020)
- [Riluzole results in decreased mitochondrial electron transport, succinate to ubiquinone] which results in decreased metabolism of Oxygen, in Brain, Mitochondria (PMID 33359020)
- Riluzole analog results in increased negative regulation of mitochondrial electron transport, NADH to ubiquinone, in Brain, Mitochondria (PMID 33359020)
- [Riluzole analog results in increased negative regulation of mitochondrial electron transport, NADH to ubiquinone] which results in decreased metabolism of Oxygen, in Brain, Mitochondria (PMID 33359020)
- Riluzole results in increased negative regulation of mitochondrial electron transport, NADH to ubiquinone, in Brain, Mitochondria (PMID 33359020)
- [Riluzole results in increased negative regulation of mitochondrial electron transport, NADH to ubiquinone] which results in decreased metabolism of Oxygen, in Brain, Mitochondria (PMID 33359020)
